Compound: Azafenidin
KEGG compound C10895

[Properties]
- Formula: C15H13Cl2N3O2
- Exact mass: 337.0385
- Mol weight: 338.19

[Cross-references]
- CAS: 68049-83-2
- PubChem: 13078
- ChEBI: 2943
- J-GLOBAL: J924.130B
